Relations of Homo sapiens SLC12A6 in Comparative Toxicogenomics Database, through Pathway Commons
This database curates links between chemicals and genes. Its gene-to-gene pairs are inferred by rule, often only because both genes are linked to the same chemical, so the cited papers may not show a direct effect.

SLC12A6 has its state changed by AQP7 [PMID 11972053, 32406909]; AQP9 [PMID 11972053, 19341753, 32406909]; AS3MT [PMID 28537708, 32406909]; CTSL [PMID 23968587, 32406909]; GSTO1 [PMID 16930657, 32406909]; PNP [PMID 12928150, 19248796, 32406909]; SLCO1B1 [PMID 16479312, 32406909].
SLC12A6 is affected by 17beta-estradiol [PMID 22217510]; CGP 52608 [PMID 28238834]; Copper [PMID 20971185]; Delta(9)-tetrahydrocannabinol [PMID 29691375]; FR900359 [PMID 37730182]; N-nitrosodimethylamine [PMID 17547211]; Resveratrol [PMID 23557933]; aflatoxin B1 [PMID 27153756]; all-trans-retinoic acid [PMID 33167477]; arsenite(3-) [PMID 32406909]; avobenzone [PMID 31016361]; benzo[a]pyrene [PMID 27901495]; bisphenol A [PMID 29275510]; cadmium dichloride [PMID 33770205]; caffeine [PMID 35688186]; cyclosporin A [PMID 20106945, 25562108]; cytarabine [PMID 33770205]; dimethylarsinous acid [PMID 23487506]; doxorubicin [PMID 29803840]; methyl methanesulfonate [PMID 23649840]; methylmercury chloride [PMID 28001369]; norethisterone acetate [PMID 22217510]; perfluorooctanoic acid [PMID 26879310]; phenol [PMID 17547211]; potassium chromate [PMID 22714537].
SLC12A6 is affected by quercetin [PMID 35688186]; sodium arsenite [PMID 34032870]; testosterone [PMID 33359661]; tunicamycin [PMID 33770205]; urethane [PMID 28818685].
SLC12A6 is in a complex with G3BP1; RORA.